Pathway figure: Reg IV activates the EGFR/Akt/AP-1 signaling pathway
Paper: The role of Reg IV in colorectal cancer, as a potential therapeutic target. Yiwang Hu, et al. Contemp Oncol (Pozn). 2015;19(4):261-264. PMC4631303, Fig. 1
Candidate Homo sapiens genes, from OCR of the figure and alias matching: FOSB, TRA, FOS, PIK3CA, FOSL1, JUN, PIK3CB, BCL2, FOSL2, AKT2, JUNB, JUND, REG4, PIK3CD, AKT1, AKT3, DPYD, LARGE1, PIK3CG, PIK3R3, PIK3R5, PIK3R6, BCL2L1, PIK3R4, EGFR

Caption: Reg IV activates the EGFR/Akt/AP-1 signaling pathway. Regenerating islet-derived type IV (Reg IV) could activate the epidermal growth factor receptor (EGFR) signaling pathway in colon cancer cells and increases expression of Bcl-xl and Bcl-2, resulting in cell proliferation and inhibition of apoptosis. B-cell lymphoma-2 prevents mitochondrial membrane permeabilization and leads to 5-FU resistance. Dihydropyrimidine dehydrogenase is an initial and rate-limiting enzyme in 5-FU catabolism, which can be induced by AP-1
